Purine metabolism

161 reactions in ModelSEED biochemistry, ordered through shared intermediates.

1. ATP phosphohydrolase (rxn00062): H2O + ATP => ADP + Phosphate + H+. EC 3.6.1.15, 3.6.1.3, 3.6.1.5, 3.6.1.8, 3.6.3.1, 3.6.3.10, 3.6.3.11, 3.6.3.12, 3.6.3.14, 3.6.3.15, 3.6.3.16, 3.6.3.17, 3.6.3.18, 3.6.3.19, 3.6.3.2, 3.6.3.20, 3.6.3.21, 3.6.3.22, 3.6.3.23, 3.6.3.24, 3.6.3.25, 3.6.3.26, 3.6.3.27, 3.6.3.28, 3.6.3.29, 3.6.3.3, 3.6.3.30, 3.6.3.31, 3.6.3.32, 3.6.3.33, 3.6.3.34, 3.6.3.35, 3.6.3.36, 3.6.3.37, 3.6.3.38, 3.6.3.39, 3.6.3.4, 3.6.3.40, 3.6.3.41, 3.6.3.42, 3.6.3.43, 3.6.3.44, 3.6.3.46, 3.6.3.47, 3.6.3.48, 3.6.3.49, 3.6.3.5, 3.6.3.50, 3.6.3.51, 3.6.3.52, 3.6.3.53, 3.6.3.54, 3.6.3.55, 3.6.3.6, 3.6.3.7, 3.6.3.8, 3.6.3.9, 3.6.4.1, 3.6.4.10, 3.6.4.11, 3.6.4.12, 3.6.4.13, 3.6.4.2, 3.6.4.3, 3.6.4.4, 3.6.4.5, 3.6.4.6, 3.6.4.7, 3.6.4.8, 3.6.4.9, 5.6.1.c, 5.6.1.d, 5.6.1.f, 5.6.1.g, 7.3.2.a, 7.3.2.f, 7.5.2.h, 7.5.2.j, 7.5.2.l, 7.6.2.c, 7.6.2.f; dG'0 -6.2 +/- 0.0 kcal/mol (openTECR)
2. ATP diphosphohydrolase (diphosphate-forming) (rxn00063): H2O + ATP => PPi + AMP + H+. EC 3.6.1.8; dG'0 -9.9 +/- 1.5 kcal/mol (dGPredictor)
3. ATP diphosphate-lyase (cyclizing; 3',5'-cyclic-AMP-forming) (rxn00065): ATP <=> PPi + cAMP. EC 4.6.1.1; dG'0 1.6 +/- 0.5 kcal/mol (openTECR)
4. adenosine 3',5'-phosphate 5'-nucleotidohydrolase (rxn00140): H2O + cAMP => AMP + H+. EC 3.1.4.17, 3.1.4.53; dG'0 -9.4 +/- 0.3 kcal/mol (eQuilibrator)
5. ADP phosphohydrolase (rxn00092): H2O + ADP => Phosphate + AMP + H+. EC 3.6.1.5; dG'0 -6.7 +/- 1.5 kcal/mol (dGPredictor)
6. ADP:ATP adenylyltransferase (rxn00096): ATP + ADP + H+ <=> Phosphate + AppppA. EC 2.7.7.53; dG'0 1.6 +/- 1.8 kcal/mol (dGPredictor)
7. P1,P4-bis(5'-adenosyl)-tetraphosphate nucleotidebisphosphohydrolase (rxn00095): H2O + AppppA => 2 ADP + 2 H+. EC 3.6.1.41; dG'0 -8.7 +/- 1.8 kcal/mol (dGPredictor)
8. ATP:AMP phosphotransferase (rxn00097): ATP + AMP <=> 2 ADP. EC 2.7.4.3; dG'0 -0.4 +/- 0.3 kcal/mol (openTECR)
9. Adenosine-tetraphosphate phosphohydrolase (rxn00098): H2O + Adenosine tetraphosphate => ATP + Phosphate + H+. EC 3.6.1.14; dG'0 -7.1 +/- 1.5 kcal/mol (dGPredictor)
10. ATP:carbamate phosphotransferase (rxn00114): ADP + 2 H+ + Carbamoylphosphate => ATP + CO2 + NH3. EC 2.7.2.2
11. AMP aminohydrolase (rxn00130): H2O + AMP + H+ => NH3 + IMP. EC 3.5.4.17, 3.5.4.6; dG'0 -6.6 +/- 0.5 kcal/mol (eQuilibrator)
12. Inosine 5'-monophosphate phosphohydrolase (rxn00831): H2O + IMP <=> Phosphate + Inosine. EC 3.1.3.5, 3.1.3.99; dG'0 -3.0 +/- 0.0 kcal/mol (openTECR)
13. ATP:inosine 5'-phosphotransferase (rxn00835): ATP + Inosine <=> ADP + H+ + IMP. EC 2.7.1.73; dG'0 -5.1 +/- 0.5 kcal/mol (eQuilibrator)
14. IMP 1,2-hydrolase (decyclizing) (rxn00832): H2O + IMP => FAICAR. EC 2.1.2.3, 3.5.4.10
15. 10-Formyltetrahydrofolate:5'-phosphoribosyl-5-amino-4-imidazolecarboxamide formyltransferase (rxn03137): 10-Formyltetrahydrofolate + AICAR <=> Tetrahydrofolate + FAICAR. EC 2.1.2.3; dG'0 2.2 +/- 0.0 kcal/mol (openTECR)
16. 5-Formiminotetrahydrofolate:glycine N-formiminotransferase (rxn01968): Glycine + 5-Formiminotetrahydrofolate <=> Tetrahydrofolate + Formiminoglycine. EC 2.1.2.4; dG'0 -0.8 +/- 0.2 kcal/mol (openTECR)
17. 10-Formyltetrahydrofolate:5'-phosphoribosylglycinamide formyltransferase (rxn03004): 10-Formyltetrahydrofolate + GAR <=> H+ + Tetrahydrofolate + N-Formyl-GAR. EC 2.1.2.2
18. 5'-Phosphoribosylformylglycinamide:L-glutamine amido-ligase (ADP-forming) (rxn03084): H2O + ATP + L-Glutamine + N-Formyl-GAR => ADP + Phosphate + L-Glutamate + H+ + 5'-Phosphoribosylformylglycinamidine. EC 6.3.5.3
19. AMP phosphoribohydrolase (rxn00131): H2O + AMP => ribose-5-phosphate + Adenine. EC 3.2.2.4; dG'0 -3.1 +/- 0.0 kcal/mol (openTECR)
20. ATP:D-ribose-5-phosphate diphosphotransferase (rxn00770): ATP + ribose-5-phosphate <=> AMP + H+ + PRPP. EC 2.7.6.1; dG'0 -2.3 +/- 0.4 kcal/mol (openTECR)
21. 5-phosphoribosylamine:diphosphate phospho-alpha-D-ribosyltransferase (glutamate-amidating) (rxn00790): H2O + L-Glutamine + PRPP => PPi + L-Glutamate + 5-Phosphoribosylamine. EC 2.4.2.14; dG'0 -15.5 +/- 0.7 kcal/mol (eQuilibrator)
22. 5-Phospho-D-ribosylamine:glycine ligase (ADP-forming) (rxn02895): ATP + Glycine + 5-Phosphoribosylamine <=> ADP + Phosphate + H+ + GAR. EC 6.3.4.13; dG'0 -3.8 +/- 0.6 kcal/mol (eQuilibrator)
23. Adenosine 5'-monophosphate phosphohydrolase (rxn00132): H2O + AMP => Phosphate + Adenosine. EC 3.1.3.5; dG'0 -3.2 +/- 0.1 kcal/mol (openTECR)
24. ATP:adenosine 5'-phosphotransferase (rxn00134): ATP + Adenosine <=> ADP + AMP + H+. EC 2.7.1.20, 2.7.1.74; dG'0 -3.8 +/- 1.5 kcal/mol (dGPredictor)
25. P1,P3-bis(5'-adenosyl)-triphosphate adenylohydrolase (rxn00136): H2O + ApppA => ADP + AMP + 2 H+. EC 3.6.1.29; dG'0 -8.3 +/- 1.8 kcal/mol (dGPredictor)
26. AMP:diphosphate phospho-D-ribosyltransferase (rxn00139): PPi + AMP <=> PRPP + Adenine. EC 2.4.2.7, 2.4.2.8; dG'0 3.4 +/- 0.7 kcal/mol (openTECR)
27. Adenine aminohydrolase (rxn00926): H2O + H+ + Adenine => NH3 + HYXN. EC 3.5.4.2; dG'0 -5.6 +/- 0.4 kcal/mol (eQuilibrator)
28. hypoxanthine:NAD+ oxidoreductase (rxn01297): H2O + NAD + HYXN <=> NADH + H+ + XAN. EC 1.17.1.4
29. xanthine:NAD+ oxidoreductase (rxn01522): H2O + NAD + XAN <=> NADH + H+ + Urate. EC 1.1.1.204, 1.17.1.4
30. Urate:oxygen oxidoreductase (rxn01523): H2O + O2 + Urate => H2O2 + 5-Hydroxyisourate. EC 1.7.3.3
31. 5-hydroxyisourate amidohydrolase (rxn04453): H2O + 5-Hydroxyisourate => H+ + 5-Hydroxy-2-oxo-4-ureido-2,5-dihydro-1H-imidazole-5-carboxylate. EC 3.5.2.17
32. 2-oxo-4-hydroxy-4-carboxy-5-ureidoimidazoline decarboxylase (rxn04456): H+ + 5-Hydroxy-2-oxo-4-ureido-2,5-dihydro-1H-imidazole-5-carboxylate => CO2 + Allantoin. EC 4.1.1.-
33. (S)(+)-Allantoin racemase (rxn02761): Allantoin <=> (R)-Allantoin. EC 5.1.99.3; dG'0 -4.5 +/- 0.7 kcal/mol (eQuilibrator)
34. allantoin racemase (rxn39434): (S)(+)-Allantoin <=> (R)-Allantoin. EC 5.1.99.3; dG'0 0.0 +/- 0.0 kcal/mol (eQuilibrator)
35. ATP:pyruvate 2-O-phosphotransferase (rxn00148): ATP + Pyruvate <=> ADP + Phosphoenolpyruvate + H+. EC 2.7.1.40; dG'0 4.7 +/- 1.1 kcal/mol (openTECR)
36. GTP:pyruvate 2-O-phosphotransferase (rxn00304): Pyruvate + GTP <=> GDP + Phosphoenolpyruvate + H+. EC 2.7.1.40; dG'0 6.0 +/- 1.5 kcal/mol (dGPredictor)
37. dATP:pyruvate 2-O-phosphotransferase (rxn00840): Pyruvate + dATP <=> Phosphoenolpyruvate + H+ + dADP. EC 2.7.1.40; dG'0 5.7 +/- 1.5 kcal/mol (dGPredictor)
38. ATP:dADP phosphotransferase (rxn00839): ATP + dADP <=> ADP + dATP. EC 2.7.4.6; dG'0 1.5 +/- 0.5 kcal/mol (eQuilibrator)
39. 5'-acetylphosphoadenosine acetylhydrolase (rxn00232): H2O + Acetyl adenylate => AMP + Acetate + 2 H+. EC 3.6.1.20
40. GDP phosphohydrolase (rxn00236): H2O + GDP => Phosphate + H+ + GMP. EC 3.6.1.42, 3.6.1.5, 3.6.1.6; dG'0 -6.5 +/- 1.5 kcal/mol (dGPredictor)
41. ATP:GMP phosphotransferase (rxn00239): ATP + GMP <=> ADP + GDP. EC 2.7.4.8; dG'0 -0.6 +/- 0.7 kcal/mol (openTECR)
42. ATP:GDP phosphotransferase (rxn00237): ATP + GDP <=> ADP + GTP. EC 2.7.4.6; dG'0 -0.0 +/- 0.0 kcal/mol (openTECR)
43. GTP phosphohydrolase (rxn00241): H2O + GTP => Phosphate + GDP + H+. EC 3.6.1.15, 3.6.1.5, 3.6.5.1, 3.6.5.2, 3.6.5.3, 3.6.5.4, 3.6.5.5, 3.6.5.6; dG'0 -6.7 +/- 1.5 kcal/mol (dGPredictor)
44. nucleoside-triphosphate:AMP phosphotransferase (rxn00240): AMP + NTP <=> ADP + NDP. EC 2.7.4.10
45. ATP:adenylylsulfate 3'-phosphotransferase (rxn00361): ATP + APS <=> ADP + 3-phosphoadenylylsulfate + H+. EC 2.7.1.25; dG'0 -0.3 +/- 2.1 kcal/mol (dGPredictor)
46. 3'-phosphoadenylyl-sulfate sulfohydrolase (rxn00359): H2O + 3-phosphoadenylylsulfate => Adenosine 3-5-bisphosphate + Sulfate + 2 H+. EC 3.6.1.9, 3.6.2.2; dG'0 -21.9 +/- 1.6 kcal/mol (dGPredictor)
47. ATP:sulfate adenylyltransferase (rxn00379): PPi + APS => ATP + Sulfate + H+. EC 2.7.7.4; dG'0 -11.3 +/- 0.5 kcal/mol (openTECR)
48. Inosine 5'-tetraphosphate phosphohydrolase (rxn00516): H2O + Inosine 5'-tetraphosphate => Phosphate + H+ + ITP. EC 3.6.1.14; dG'0 -9.6 +/- 2.1 kcal/mol (dGPredictor)
49. ITP phosphohydrolase (rxn00513): H2O + ITP => Phosphate + H+ + IDP. EC 3.6.1.-, 3.6.1.15, 3.6.1.5; dG'0 -6.7 +/- 1.5 kcal/mol (dGPredictor)
50. ATP:IDP phosphotransferase (rxn00515): ATP + IDP <=> ADP + ITP. EC 2.7.4.6; dG'0 -0.0 +/- 0.0 kcal/mol (openTECR)
51. Inosine 5'-triphosphate pyrophosphohydrolase (rxn00514): H2O + ITP => PPi + H+ + IMP. EC 3.6.1.-, 3.6.1.19, 3.6.1.8; dG'0 -6.4 +/- 0.0 kcal/mol (openTECR)
52. 5'-Inosinate phosphoribohydrolase (rxn00833): H2O + IMP <=> ribose-5-phosphate + HYXN. EC 3.2.2.12; dG'0 -1.6 +/- 0.5 kcal/mol (eQuilibrator)
53. Ribose-5-phosphate:ammonia ligase (ADP-forming) (rxn00774): ATP + NH3 + ribose-5-phosphate <=> ADP + Phosphate + H+ + 5-Phosphoribosylamine. EC 6.3.4.7; dG'0 -7.6 +/- 0.6 kcal/mol (eQuilibrator)
54. Ribose-5-phosphate:ammonia ligase (ADP-forming) (rxn15112): ATP + NH3 + alpha-D-Ribose 5-phosphate <=> ADP + Phosphate + H+ + 5-Phosphoribosylamine. EC 6.3.4.7; dG'0 -7.6 +/- 0.5 kcal/mol (eQuilibrator)
55. ADP-ribose ribophosphohydrolase (rxn00775): H2O + ADPribose => AMP + 2 H+ + ribose-5-phosphate. EC 3.6.1.-, 3.6.1.13, 3.6.1.21, 3.6.1.53; dG'0 -7.9 +/- 1.8 kcal/mol (dGPredictor)
56. D-Ribose 1,5-phosphomutase (rxn00778): Ribose 1-phosphate <=> ribose-5-phosphate. EC 5.4.2.2, 5.4.2.7; dG'0 -2.0 +/- 0.0 kcal/mol (openTECR)
57. P1,P4-bis(5'-guanosyl)-tetraphosphate guanylylhydrolase (rxn00918): H2O + GppppG => GTP + 2 H+ + GMP. EC 3.6.1.17
58. GTP diphosphohydrolase (diphosphate-forming) (rxn00301): H2O + GTP => PPi + H+ + GMP. EC 3.6.1.19, 3.6.1.8; dG'0 -8.0 +/- 0.5 kcal/mol (eQuilibrator)
59. Guanosine 5'-monophosphate phosphohydrolase (rxn00913): H2O + GMP <=> Phosphate + Guanosine. EC 3.1.3.5
60. ATP:guanosine 5'-phosphotransferase (rxn00914): ATP + Guanosine <=> ADP + H+ + GMP. EC 2.7.1.73
61. GMP:diphosphate 5-phospho-alpha-D-ribosyltransferase (rxn00915): PPi + GMP <=> PRPP + Guanine. EC 2.4.2.22, 2.4.2.7, 2.4.2.8; dG'0 7.1 +/- 0.0 kcal/mol (openTECR)
62. Guanine aminohydrolase (rxn01225): H2O + H+ + Guanine <=> NH3 + XAN. EC 3.5.4.3
63. Xanthine:oxygen oxidoreductase (rxn01524): H2O + O2 + XAN => H2O2 + Urate. EC 1.17.3.2
64. urate,NADH:oxygen oxidoreductase (5-hydroxyisourate forming) (rxn16356): NADH + O2 + H+ + Urate => H2O + NAD + 5-Hydroxyisourate. EC 1.14.13.113
65. 5'-Benzoylphosphoadenosine benzoylhydrolase (rxn01036): H2O + 5'-Benzoylphosphoadenosine => AMP + 2 H+ + Benzoate. EC 3.6.1.20
66. APS:ATP adenylyltransferase (rxn01184): ATP + APS => Sulfate + AppppA. EC 2.7.7.53; dG'0 -13.6 +/- 1.9 kcal/mol (dGPredictor)
67. P1,P4-bis(5'-adenosyl)-tetraphosphate adenylohydrolase (rxn00133): H2O + AppppA => ATP + AMP + 2 H+. EC 3.6.1.17, 3.6.1.61; dG'0 -8.3 +/- 1.8 kcal/mol (dGPredictor)
68. 5'-butyrylphosphoinosine butyrylhydrolase (rxn01238): H2O + 5'-Butyrylphosphoinosine => 2 H+ + IMP + Butyrate. EC 3.6.1.20
69. IMP:NAD+ oxidoreductase (rxn00834): H2O + NAD + IMP <=> NADH + H+ + XMP. EC 1.1.1.205
70. Xanthosine-5'-phosphate:ammonia ligase (AMP-forming) (rxn00916): ATP + NH3 + XMP => PPi + AMP + 2 H+ + GMP. EC 6.3.4.1, 6.3.5.2
71. R01885 (rxn01375): H2O + ADPribose => AMP + 2 H+ + Ribose 1-phosphate. EC 3.6.1.21; dG'0 -5.0 +/- 1.8 kcal/mol (dGPredictor)
72. D-Ribose 1,5-phosphomutase (rxn15115): Ribose 1-phosphate <=> alpha-D-Ribose 5-phosphate. EC 5.4.2.2, 5.4.2.7; dG'0 -2.0 +/- 0.0 kcal/mol (openTECR)
73. ATP:D-ribose-5-phosphate diphosphotransferase (rxn15108): ATP + alpha-D-Ribose 5-phosphate <=> AMP + H+ + PRPP. EC 2.7.6.1; dG'0 -2.3 +/- 0.4 kcal/mol (openTECR)
74. 1-(5'-Phosphoribosyl)-5-amino-4-imidazolecarboxamide:pyrophosphate phosphoribosyltransferase (rxn03039): PRPP + 5-Amino-4-imidazolecarboxyamide => PPi + AICAR. EC 2.4.2.7
75. 5-formaminoimidazole-4-carboxamide-1-beta-D-ribofuranosyl 5'-monophosphate synthetase (rxn04784): ATP + Formate + AICAR <=> ADP + Phosphate + FAICAR. EC 6.3.4.-, 6.3.4.23
76. P1,P4-Bis(5'-nucleosyl)-tetraphosphate nucleotidohydrolase (rxn02020): H2O + XppppX => 2 H+ + XMP + XTP. EC 3.6.1.17
77. Xanthosine-5'-phosphate:L-glutamine amido-ligase (AMP-forming) (rxn00917): H2O + ATP + L-Glutamine + XMP => PPi + AMP + L-Glutamate + 2 H+ + GMP. EC 6.3.5.2
78. Carbamoyl-phosphate:oxamate carbamoyltransferase (rxn02104): Carbamoylphosphate + Oxamate <=> Phosphate + Oxalurate. EC 2.1.3.5
79. (S)-Ureidoglycolate:NAD+ oxidoreductase (rxn02102): NADH + H+ + Oxalurate => NAD + Ureidoglycolate. EC 1.1.1.154, 1.1.1.350
80. (S)-ureidoglycolate amidohydrolase (decarboxylating) (rxn00327): H2O + 2 H+ + Ureidoglycolate => CO2 + 2 NH3 + Glyoxalate. EC 3.5.1.116, 3.5.3.19
81. (S)-ureidoglycolate urea-lyase (glyoxylate-forming) (rxn00562): Ureidoglycolate <=> Glyoxalate + Urea. EC 4.3.2.3; dG'0 1.2 +/- 0.0 kcal/mol (openTECR)
82. Urea amidohydrolase (rxn00101): H2O + 2 H+ + Urea => CO2 + 2 NH3. EC 3.5.1.5; dG'0 -5.8 +/- 1.0 kcal/mol (Group contribution)
83. ATP:dIDP phosphotransferase (rxn02517): ATP + dIDP <=> ADP + dITP. EC 2.7.4.6; dG'0 -0.3 +/- 1.5 kcal/mol (dGPredictor)
84. 2'-Deoxyinosine-5'-triphosphate pyrophosphohydrolase (rxn02518): H2O + dITP => PPi + H+ + dIMP. EC 3.6.1.-, 3.6.1.19; dG'0 -9.5 +/- 1.6 kcal/mol (dGPredictor)
85. 2',3'-Cyclic AMP 3'-nucleotidohydrolase (rxn02521): H2O + 2',3'-Cyclic AMP => H+ + 3'-AMP. EC 3.1.4.16
86. adenosine 3'-phosphate phosphohydrolase (rxn01139): H2O + 3'-AMP <=> Phosphate + Adenosine. EC 3.1.3.6; dG'0 -6.7 +/- 2.1 kcal/mol (dGPredictor)
87. Adenosine ribohydrolase (rxn00927): H2O + Adenosine <=> D-Ribose + Adenine. EC 3.2.2.1, 3.2.2.7, 3.2.2.8; dG'0 -2.4 +/- 0.0 kcal/mol (openTECR)
88. Adenosine:phosphate alpha-D-ribosyltransferase (rxn01138): Phosphate + Adenosine <=> Adenine + Ribose 1-phosphate. EC 2.4.2.1; dG'0 1.7 +/- 0.9 kcal/mol (openTECR)
89. inosine:phosphate alpha-D-ribosyltransferase (rxn01358): Phosphate + Inosine <=> HYXN + Ribose 1-phosphate. EC 2.4.2.1, 2.4.2.15; dG'0 2.3 +/- 0.3 kcal/mol (openTECR)
90. Hypoxanthine:oxygen oxidoreductase (rxn01298): H2O + O2 + HYXN => H2O2 + XAN. EC 1.17.3.2
91. R02141 (rxn01543): H2O + XAN => H+ + 5-Ureido-4-imidazole carboxylate. EC 3.5.2.-
92. R04857 (rxn03323): H2O + 2 H+ + 5-Ureido-4-imidazole carboxylate <=> CO2 + NH3 + 5-Amino-4-imidazole carboxylate. EC 3.5.3.-
93. R04732 (rxn03235): H+ + 5-Amino-4-imidazole carboxylate => CO2 + Aminoimidazole. EC 4.1.1.-
94. R04026 (rxn02827): H2O + Imidazolone => Formiminoglycine. EC 3.5.2.-
95. 1-(5-phospho-D-ribosyl)-5-amino-4-imidazolecarboxylate carboxy-lyase (rxn02938): H+ + 5'-Phosphoribosyl-4-carboxy-5-aminoimidazole <=> CO2 + AIR. EC 4.1.1.21
96. 2-(Formamido)-N1-(5-phosphoribosyl)acetamidine cyclo-ligase (ADP-forming) (rxn02937): ADP + Phosphate + H+ + AIR => ATP + 5'-Phosphoribosylformylglycinamidine. EC 6.3.3.1
97. 1-(5-Phosphoribosyl)-5-amino-4-carboxyimidazole:L-aspartate ligase (ADP-forming) (rxn03147): ATP + L-Aspartate + 5'-Phosphoribosyl-4-carboxy-5-aminoimidazole => ADP + Phosphate + 2 H+ + SAICAR. EC 6.3.2.6
98. 1-(5'-Phosphoribosyl)-5-amino-4-(N-succinocarboxamide)-imidazole AMP-lyase (rxn03136): SAICAR <=> Fumarate + AICAR. EC 4.3.2.2; dG'0 3.7 +/- 0.0 kcal/mol (openTECR)
99. N6-(1,2-dicarboxyethyl)AMP AMP-lyase (fumarate-forming) (rxn00800): Adenylosuccinate <=> AMP + Fumarate. EC 4.3.2.2; dG'0 3.0 +/- 0.2 kcal/mol (openTECR)
100. 4-aminoimidazole aminohydrolase (rxn03234): NH3 + Imidazolone => H2O + Aminoimidazole. EC 3.5.4.8
101. 2',3'-Cyclic GMP 3'-nucleotidohydrolase (rxn03483): H2O + 2',3'-Cyclic GMP => H+ + Gp. EC 3.1.4.16
102. Guanosine 3'-phosphate phosphohydrolase (rxn01549): H2O + Gp <=> Phosphate + Guanosine. EC 3.1.3.6
103. Guanosine ribohydrolase (rxn01226): H2O + Guanosine <=> D-Ribose + Guanine. EC 3.2.2.1, 3.2.2.8; dG'0 -1.0 +/- 0.7 kcal/mol (eQuilibrator)
104. Inosine ribohydrolase (rxn01299): H2O + Inosine <=> D-Ribose + HYXN. EC 3.2.2.1, 3.2.2.2, 3.2.2.8; dG'0 -2.9 +/- 0.0 kcal/mol (openTECR)
105. IMP:diphosphate phospho-D-ribosyltransferase (rxn00836): PPi + IMP <=> PRPP + HYXN. EC 2.4.2.8; dG'0 7.4 +/- 0.3 kcal/mol (openTECR)
106. XMP:pyrophosphate phosphoribosyltransferase (rxn01544): PPi + XMP <=> PRPP + XAN. EC 2.4.2.22, 2.4.2.8; dG'0 6.4 +/- 0.6 kcal/mol (eQuilibrator)
107. Xanthosine ribohydrolase (rxn01545): H2O + Xanthosine <=> D-Ribose + XAN. EC 3.2.2.1, 3.2.2.8
108. Xanthosine:orthophosphate ribosyltransferase (rxn01649): Phosphate + Xanthosine <=> XAN + Ribose 1-phosphate. EC 2.4.2.-, 2.4.2.1; dG'0 2.6 +/- 0.0 kcal/mol (openTECR)
109. guanosine:phosphate alpha-D-ribosyltransferase (rxn01548): Phosphate + Guanosine <=> Guanine + Ribose 1-phosphate. EC 2.4.2.1, 2.4.2.15; dG'0 2.7 +/- 0.3 kcal/mol (openTECR)
110. Deoxyguanosine:orthophosphate ribosyltransferase (rxn01446): Phosphate + Deoxyguanosine <=> Guanine + deoxyribose-1-phosphate. EC 2.4.2.1, 2.4.2.4
111. Deoxyadenosine:orthophosphate ribosyltransferase (rxn01859): Phosphate + Deoxyadenosine <=> Adenine + deoxyribose-1-phosphate. EC 2.4.2.1; dG'0 2.2 +/- 1.9 kcal/mol (dGPredictor)
112. Deoxyinosine:orthophosphate ribosyltransferase (rxn01985): Phosphate + Deoxyinosine <=> HYXN + deoxyribose-1-phosphate. EC 2.4.2.1, 2.4.2.4; dG'0 2.3 +/- 0.1 kcal/mol (openTECR)
113. 5'-Inosinate phosphoribohydrolase (rxn15147): H2O + IMP <=> HYXN + alpha-D-Ribose 5-phosphate. EC 3.2.2.12; dG'0 -1.5 +/- 0.6 kcal/mol (eQuilibrator)
114. 5-carboxyamino-1-(5-phospho-D-ribosyl)imidazole carboxymutase (rxn05115): 5'-Phosphoribosyl-4-carboxy-5-aminoimidazole => H+ + 5-phosphoribosyl-5-carboxyaminoimidazole. EC 5.4.99.18
115. 5-amino-1-(5-phospho-D-ribosyl)imidazole:carbon-dioxide ligase (ADP-forming) (rxn05114): ATP + H2CO3 + AIR <=> ADP + Phosphate + 2 H+ + 5-phosphoribosyl-5-carboxyaminoimidazole. EC 6.3.4.18
116. 2'-Deoxyadenosine 5'-diphosphate:oxidized-thioredoxin 2'-oxidoreductase (rxn05231): ADP + trdrd <=> H2O + dADP + trdox. EC 1.17.4.1
117. ATP:dAMP phosphotransferase (rxn01127): ATP + dAMP <=> ADP + dADP. EC 2.7.4.11, 2.7.4.3; dG'0 -0.4 +/- 1.5 kcal/mol (dGPredictor)
118. 2'-Deoxyadenosine 5'-triphosphate:oxydized-thioredoxin 2'-oxidoreductase (rxn05232): ATP + trdrd <=> H2O + dATP + trdox. EC 1.17.4.2
119. 2'-Deoxyguanosine 5'-diphosphate:oxidized-thioredoxin 2'-oxidoreductase (rxn05233): GDP + trdrd <=> H2O + dGDP + trdox. EC 1.17.4.1
120. ATP:dGDP phosphotransferase (rxn01353): ATP + dGDP <=> ADP + dGTP. EC 2.7.4.6; dG'0 -0.3 +/- 1.5 kcal/mol (dGPredictor)
121. 2'-Deoxyguanosine 5'-triphosphate diphosphohydrolase (rxn01351): H2O + dGTP => PPi + H+ + dGMP. EC 3.6.1.-, 3.6.1.19; dG'0 -9.5 +/- 1.6 kcal/mol (dGPredictor)
122. 2'-Deoxyguanosine 5'-monophosphate phosphohydrolase (rxn01445): H2O + dGMP => Phosphate + Deoxyguanosine. EC 3.1.3.5; dG'0 -5.4 +/- 0.6 kcal/mol (eQuilibrator)
123. ATP:deoxyguanosine 5'-phosphotransferase (rxn01444): ATP + Deoxyguanosine <=> ADP + H+ + dGMP. EC 2.7.1.113; dG'0 -0.9 +/- 0.6 kcal/mol (eQuilibrator)
124. ATP:dGMP phosphotransferase (rxn01509): ATP + dGMP <=> ADP + dGDP. EC 2.7.4.12, 2.7.4.8; dG'0 0.8 +/- 0.0 kcal/mol (openTECR)
125. dGTP:pyruvate 2-O-phosphotransferase (rxn01354): Pyruvate + dGTP <=> Phosphoenolpyruvate + H+ + dGDP. EC 2.7.1.40; dG'0 6.0 +/- 1.5 kcal/mol (dGPredictor)
126. Deoxyadenosine 5'-triphosphate:DNA deoxynucleotidyltransferase (DNA-directed) (rxn05816): PPi => dATP. EC 2.7.7.7
127. Deoxyguanosine 5'-triphosphate:DNA deoxynucleotidyltransferase (DNA-directed) (rxn05817): PPi => dGTP. EC 2.7.7.7
128. dGTP triphosphohydrolase (rxn01352): H2O + dGTP <=> Deoxyguanosine + Triphosphate. EC 3.1.5.1
129. ATP:polynucleotide adenylyltransferase (rxn05840): PPi => ATP. EC 2.7.7.19, 2.7.7.48, 2.7.7.6; dG'0 -88.5 +/- 1.6 kcal/mol (dGPredictor)
130. polyribonucleotide:phosphate adenylyltransferase (rxn05842): Phosphate => ADP. EC 2.7.7.8; dG'0 -91.8 +/- 1.6 kcal/mol (dGPredictor)
131. polyribonucleotide:phosphate guanylyltransferase (rxn05844): Phosphate => GDP. EC 2.7.7.8
132. GTP:RNA guanylyltransferase (DNA-directed) (rxn05846): PPi => GTP. EC 2.7.7.48, 2.7.7.6
133. ATP:GTP 3'-diphosphotransferase (rxn00303): ATP + GTP <=> AMP + Guanosine 5'-triphosphate,3'-diphosphate. EC 2.7.6.5
134. guanosine 3'-diphosphate 5'-triphosphate 5'-phosphohydrolase (rxn02449): H2O + Guanosine 5'-triphosphate,3'-diphosphate => Phosphate + H+ + Guanosine 3',5'-bis(diphosphate). EC 3.6.1.11, 3.6.1.40; dG'0 -6.7 +/- 1.5 kcal/mol (dGPredictor)
135. guanosine-3',5'-bis(diphosphate) 3'-diphosphohydrolase (rxn00242): H2O + Guanosine 3',5'-bis(diphosphate) => PPi + GDP + H+. EC 3.1.7.2
136. urate-3-ribonucleoside:phosphate D-ribosyltransferase (rxn06205): Phosphate + Urate-3-ribonucleoside => Urate + Ribose 1-phosphate. EC 2.4.2.16
137. AMP phosphoribohydrolase (rxn15018): H2O + AMP => Adenine + alpha-D-Ribose 5-phosphate. EC 3.2.2.4; dG'0 -3.1 +/- 0.0 kcal/mol (openTECR)
138. deoxyinosine diphosphate phosphatase (rxn40093): H2O + dIDP => Phosphate + H+ + dIMP. EC 3.6.1.64; dG'0 -6.5 +/- 1.5 kcal/mol (dGPredictor)
139. GTP diphosphate-lyase (cyclizing; 3',5'-cyclic-GMP-forming) (rxn00307): GTP <=> PPi + cGMP. EC 4.6.1.1, 4.6.1.2
140. Guanosine 3',5'-cyclic phosphate 5'-nucleotidohydrolase (rxn00920): H2O + cGMP => H+ + GMP. EC 3.1.4.17, 3.1.4.35
141. IDP phosphohydrolase (rxn00706): H2O + IDP <=> Phosphate + H+ + IMP. EC 3.6.1.5, 3.6.1.6, 3.6.1.64; dG'0 -6.5 +/- 1.5 kcal/mol (dGPredictor)
142. inosine-5'-phosphate:NADP+ oxidoreductase (aminating) (rxn00837): NADP + NH3 + IMP => NADPH + 2 H+ + GMP. EC 1.6.6.8, 1.7.1.7
143. IMP:L-aspartate ligase (GDP-forming) (rxn00838): GTP + L-Aspartate + IMP <=> Phosphate + GDP + 2 H+ + Adenylosuccinate. EC 6.3.4.4; dG'0 -0.7 +/- 0.0 kcal/mol (openTECR)
144. Adenosine aminohydrolase (rxn01137): H2O + H+ + Adenosine => NH3 + Inosine. EC 3.5.4.4; dG'0 -3.5 +/- 0.6 kcal/mol (openTECR)
145. Inosine ribohydrolase (rxn15248): H2O + Inosine => HYXN + beta-D-Ribofuranose. EC 3.2.2.1, 3.2.2.2; dG'0 -2.9 +/- 0.0 kcal/mol (openTECR)
146. 2'-Deoxyadenosine 5'-monophosphate phosphohydrolase (rxn01507): H2O + dAMP => Phosphate + Deoxyadenosine. EC 3.1.3.5; dG'0 -3.3 +/- 1.5 kcal/mol (dGPredictor)
147. ATP:deoxyadenosine 5'-phosphotransferase (rxn01508): ATP + Deoxyadenosine <=> ADP + H+ + dAMP. EC 2.7.1.76; dG'0 -3.8 +/- 1.5 kcal/mol (dGPredictor)
148. Allantoate amidinohydrolase (rxn01746): H2O + Allantoate <=> Urea + Ureidoglycolate. EC 3.5.3.4; dG'0 0.9 +/- 0.0 kcal/mol (openTECR)
149. allantoate amidinohydrolase (decarboxylating) (rxn01747): H2O + 2 H+ + Allantoate => CO2 + NH3 + Ureidoglycine. EC 3.5.3.9
150. Ureidoglycine aminohydrolase (rxn03842): H2O + Ureidoglycine => NH3 + Ureidoglycolate. EC 3.5.3.-, 3.5.3.26
151. Deoxyadenosine aminohydrolase (rxn01858): H2O + H+ + Deoxyadenosine => NH3 + Deoxyinosine. EC 3.5.4.4; dG'0 -4.0 +/- 1.5 kcal/mol (dGPredictor)
152. Xanthosine 5'-phosphate phosphohydrolase (rxn01961): H2O + XMP <=> Phosphate + Xanthosine. EC 3.1.3.5; dG'0 -3.4 +/- 0.6 kcal/mol (eQuilibrator)
153. Xanthosine ribohydrolase (rxn15307): H2O + Xanthosine => XAN + beta-D-Ribofuranose. EC 3.2.2.1
154. XTP pyrophosphohydrolase (rxn01962): H2O + XTP => PPi + H+ + XMP. EC 3.6.1.-, 3.6.1.19, 3.6.1.66
155. (S)-Ureidoglycolate:NADP+ oxidoreductase (rxn02103): NADPH + H+ + Oxalurate => NADP + Ureidoglycolate. EC 1.1.1.154
156. R06605 (rxn04457): H+ + 5-Hydroxy-2-oxo-4-ureido-2,5-dihydro-1H-imidazole-5-carboxylate => CO2 + (R)-Allantoin
157. 2'-Deoxyguanosine 5'-triphosphate:oxydized-thioredoxin 2'-oxidoreductase (rxn05234): GTP + trdrd <=> H2O + dGTP + trdox. EC 1.17.4.2
158. Adenosine ribohydrolase (rxn15162): H2O + Adenosine => Adenine + beta-D-Ribofuranose. EC 3.2.2.1, 3.2.2.7; dG'0 -2.4 +/- 0.0 kcal/mol (openTECR)
159. Guanosine ribohydrolase (rxn15229): H2O + Guanosine => Guanine + beta-D-Ribofuranose. EC 3.2.2.1; dG'0 -3.4 +/- 0.7 kcal/mol (eQuilibrator)
160. (S)(+)-Allantoin amidohydrolase (rxn15334): H2O + (S)(+)-Allantoin <=> H+ + Allantoate. EC 3.5.2.5
161. RXN-6201.x (rxn24134): H+ + 5-Hydroxy-2-oxo-4-ureido-2,5-dihydro-1H-imidazole-5-carboxylate => CO2 + (S)(+)-Allantoin. EC 4.1.1.97